# 3-dehydroquinate synthase
KEGG ortholog K01735
Symbol: aroB
EC: 4.2.3.4

[Reactions catalysed]
2-Dehydro-3-deoxy-D-arabino-heptonate 7-phosphate <=> 3-Dehydroquinate + Orthophosphate (R03083)

[Pathways]
Phenylalanine, tyrosine and tryptophan biosynthesis (map00400)
Metabolic pathways (map01100)
Biosynthesis of secondary metabolites (map01110)
Biosynthesis of amino acids (map01230)

[Modules]
Shikimate pathway, phosphoenolpyruvate + erythrose-4P => chorismate (M00022)

[Functional classification]
Enzymes > 4. Lyases > 4.2  Carbon-oxygen lyases > 4.2.3  Acting on phosphates > 4.2.3.4  3-dehydroquinate synthase

[Genes in model organisms]
Arabidopsis thaliana (thale cress): AT5G66120
Escherichia coli K-12 MG1655: aroB
Bacillus subtilis subsp. subtilis 168: aroB
Oryza sativa japonica (Japanese rice): 4347717
Mycobacterium tuberculosis H37Rv: aroB
Pseudomonas aeruginosa PAO1: aroB
Synechocystis sp. PCC 6803: aroB

[Cross-references]
COG: COG0337
GO: 0003856

[References]
Bender SL et al. Dehydroquinate synthase: the role of divalent metal cations and of nicotinamide adenine dinucleotide in catalysis. Biochemistry 28:7555-60 (1989) PMID:2514789
